Pathway: putrescine degradation
Organism: Escherichia coli O81 (strain ED1a)

Class: Amine and polyamine degradation

Sub-pathway: 4-aminobutanal from putrescine (transaminase route)
Step 1 of 1: Putrescine aminotransferase, gene patA (ECED1_3741), UniProt B7N0M2, EC 2.6.1.82, 2.6.1.29
  an alkane-alpha,omega-diamine + 2-oxoglutarate => an omega-aminoaldehyde + L-glutamate [RHEA:18217]
  putrescine + 2-oxoglutarate => 1-pyrroline + L-glutamate + H2O [RHEA:12268]
  cadaverine + 2-oxoglutarate => 5-aminopentanal + L-glutamate [RHEA:61624]
  Cofactors: pyridoxal 5'-phosphate
  Function: Catalyzes the aminotransferase reaction from putrescine to 2-oxoglutarate, leading to glutamate and 4-aminobutanal, which spontaneously cyclizes to form 1-pyrroline. This is the first step in one of two pathways for putrescine degradation, where putrescine is converted into 4-aminobutanoate (gamma-aminobutyrate or GABA) via 4-aminobutanal. Also functions as a cadaverine transaminase in a a L-lysine degradation pathway to succinate that proceeds via cadaverine, glutarate and L-2-hydroxyglutarate.
  Evidence for the pathway: by sequence model

Sub-pathway: 4-aminobutanoate from 4-aminobutanal
Step 1 of 1: Gamma-aminobutyraldehyde dehydrogenase, gene patD (ECED1_1598), UniProt B7MUN0, EC 1.2.1.19, 1.2.1.-
  4-aminobutanal + NAD(+) + H2O => 4-aminobutanoate + NADH + 2 H(+) [RHEA:19105]
  5-aminopentanal + NAD(+) + H2O => 5-aminopentanoate + NADH + 2 H(+) [RHEA:61632]
  Function: Catalyzes the oxidation 4-aminobutanal (gamma-aminobutyraldehyde) to 4-aminobutanoate (gamma-aminobutyrate or GABA). This is the second step in one of two pathways for putrescine degradation, where putrescine is converted into 4-aminobutanoate via 4-aminobutanal. Also functions as a 5-aminopentanal dehydrogenase in a a L-lysine degradation pathway to succinate that proceeds via cadaverine, glutarate and L-2-hydroxyglutarate.
  Evidence for the pathway: by sequence model
